Reaction: D-alanine [side 1] + glycine [side 2] = D-alanine [side 2] + glycine [side 1]
Mass and charge balanced. Transport between compartments.
Compounds:
- D-alanine (MNXM1105731; chebi:57416), C3H7NO2, charge 0, SMILES C[C@@H]([NH3+])C(=O)[O-]
- glycine (MNXM29; chebi:57305), C2H5NO2, charge 0, SMILES [NH3+]CC(=O)[O-]

The same reaction in each source database:
- BiGG: D-Alanine [cytosol] + Glycine [extracellular] = Glycine [cytosol] + D-Alanine [extracellular]
- VMH: D-alanine [extracellular] + Glycine [cytosol] => D-alanine [cytosol] + Glycine [extracellular]

Names: D-alanine/glycine reversible exchange

Source identifiers: BiGG ALADGLYexR, VMH ALADGLYexR
MetaNetX MNXR95686
